Mismatch repair
Canis familiaris pathway, WikiPathways WP1152
This pathway was inferred from Homo sapiens pathway WP531(r29611)] with a 100% conversion rate.
Classified as: mismatch repair pathway

DNA mismatch repair is a system for recognizing and repairing erroneous insertion, deletion and mis-incorporation of bases that can arise during DNA replication and recombination, as well as repairing some forms of DNA damage

Source: Wikipedia


Also drawn, without a connecting line: Q5SBJ2_CANFA (MSH2); MSH6; EXO1; MLH1; PCNA; LIG1; POLD1; RFC1

Gene products (9): LIG1, POLD1, MSH2, RFC1, MSH6, MLH1, EXO1, PCNA, RPA1

References:
- Iyer RR et al. (2006) DNA mismatch repair: functions and mechanisms. Chem Rev. PMID 16464007